Relations of Homo sapiens MED8 in Comparative Toxicogenomics Database, through Pathway Commons

MED8 is affected by 17alpha-ethynylestradiol [PMID 20170705]; 2,3,7,8-tetrachlorodibenzodioxine [PMID 29704546]; CH-223191 [PMID 29704546]; Delta(9)-tetrahydrocannabinol [PMID 29691375]; N(alpha)-methyl-L-tryptophan [PMID 31054353]; Resveratrol [PMID 23557933]; acrylamide [PMID 32763439]; benzo[a]pyrene diol epoxide I [PMID 20382639]; bisphenol A [PMID 20170705]; cyclosporin A [PMID 20106945, 27989131]; dicrotophos [PMID 28302478]; doxorubicin [PMID 29803840]; hydralazine [PMID 17183730]; isotretinoin [PMID 20436886]; methyl methanesulfonate [PMID 23649840]; silicon dioxide [PMID 25895662]; testosterone enanthate [PMID 17440010]; tunicamycin [PMID 22378314]; valproic acid [PMID 17183730, 23179753, 25979313].